Pathway figure: Tetherin mediated restriction of HIV-1 assembly and release
Paper: Inhibiting the Ins and Outs of HIV Replication: Cell-Intrinsic Antiretroviral Restrictions at the Plasma Membrane. Toshana L. Foster, et al. Front Immunol. 2017;8:1853. PMC5758531, Figure 3
Text mining of the figure suggests these Mus musculus genes: Cd4, Tlr7, Fcr

Caption: Tetherin mediated restriction of HIV-1 assembly and release. (A) Tetherin resides in the plasma membrane and is constitutively recycled from the plasma membrane via endosomes and the trans-Golgi network (TGN). The antiviral activity of tetherin is counteracted by the Vpu and Nef proteins. During HIV-1 infection, Vpu binds to the transmembrane domain of tetherin in the endoplasmic reticulum and Golgi network and sequesters it in endosomal regions in a clathrin-dependent manner. This rerouting of tetherin from the plasma membrane leads to its degradation in lysosomes via the ESCRT pathway. SIV Nef, too, is able to antagonise tetherin activity by sequestering tetherin from the sites of virus assembly, leading to lysosomal degradation of the entrapped molecules. (B) In the absence of Vpu and Nef activity, tetherin accumulates at virus assembly sites and blocks virus release from the plasma membrane. This clustering of retained virions triggers a signalling cascade mediated by tetherin’s cytoplasmic tail that leads to NF-κB activation and release of proinflammatory cytokines. This sensing of retention is reliant on tetherin association with the actin cytoskeleton via the adaptor protein RICH2. (C) Signalling that ultimately leads to NF-κB activation triggered by the phosphorylation of tetherin monomers and recruitment of the Syk kinase. This in turn leads to recruitment of the E3 ligases TRAF2 and TRAF6, that with the E2 enzyme UBC13, and K63-ubiquitin-mediated activation of the kinase TAK1 to activate NF-κB (D) Virions tethered at the cell surface are also exposed to anti-Env antibodies that thereby sensitise the infected cell to anti-HIV antibody-dependent cell-mediated cytotoxicity (ADCC) responses from Fc-receptor expressing myeloid and NK cells. (E) Tetherin is able to further modulate the cell’s innate immunity through activation of the plasmacytoid dendritic cell specific leukocyte inhibitory receptor ILT7. Interaction with this ligand results in dampened TLR signals that thereby decrease type I interferon (IFN-I) production and enhancement of immune responses.
